Pathway figure: Interacting networks between coiled-coil domain-containing protein 167 (CCDC167) and micro (mi)RNA
Paper: CCDC167 as a potential therapeutic target and regulator of cell cycle-related networks in breast cancer. Pin-Shern Chen, et al. Aging (Albany NY). 2021 Feb 15;13(3):4157-4181. PMC7906182, F4
Text mining of the figure suggests these Homo sapiens genes: MIR1193, IGF1R, MMP2, MMP9, GAD2, SMAD3, AGO2, IDH1, ATF4, BMP2, SMAD2, PKD1, SFRP1, RUNX2, SP1, NOG, MIR3960, HOXA2

Caption: Interacting networks between coiled-coil domain-containing protein 167 (CCDC167) and micro (mi)RNA. The miRWalk database analyzed CCDC167-interacting miRNAs, and then the related networks were analyzed by an Ingenuity Pathway Analysis (IPA). These miRNAs and CCDC167-co-expressed genes are critical to the progression of breast cancer.
